MNXR97266: Digalactosyldiacylglycerol synthase (n-C16 1)

Reaction: UDP + Digalactosyl-diacylglycerol(n-C16 1) = UDP-alpha-D-galactose + 1,2-Diacyl-3-beta-D-galactosyl-sn-glycerol (n-C16 1)
Not balanced or not checked.

The same reaction in each source database:
- BiGG DGDG161 (Digalactosyldiacylglycerol synthase (n-C16 1)): UDP C9H11N2O12P2 + Digalactosyl-diacylglycerol(n-C16 1) = UDPgalactose + 1,2-Diacyl-3-beta-D-galactosyl-sn-glycerol (n-C16 1)
- BiGG DGDGS_HDE_HDE (UDP-galactose-dependent DGDG synthase(16:1(9Z)/16:1(9Z))): H+ + UDP C9H11N2O12P2 + Digalactosyl-diacylglycerol(n-C16 1) = UDPgalactose + 1,2-Diacyl-3-beta-D-galactosyl-sn-glycerol (n-C16 1)
- BiGG DGDGS_HDE_HDE_h (UDP-galactose-dependent DGDG synthase(16:1(9Z)/16:1(9Z))): H+ + UDP C9H11N2O12P2 + Digalactosyl-diacylglycerol(n-C16 1) = UDPgalactose + 1,2-Diacyl-3-beta-D-galactosyl-sn-glycerol (n-C16 1)
